LMNB1: innate immunity interactions
Curated in InnateDB. Organism: Homo sapiens.

ADRB2 interacts with LMNB1 (physical association). coimmunoprecipitation, epithelial cell, embryonic kidney cell line, PMID 23798571; affinity chromatography technology, PMID 23798571
EED interacts with LMNB1 (physical association). anti bait coimmunoprecipitation, epithelial cell, prostate gland, PMID 24457600; affinity chromatography technology, PMID 24457600